Increase, Cardiac remodelling leads to Decrease Left Ventricular function
Key event relationship 3175, AOP-Wiki
Upstream event: Increase, Cardiac remodelling
Downstream event: Decrease Left Ventricular function

Part of:
- Mitochondrial complexes inhibition leading to left ventricular function decrease via increased myocardial oxidative stress (AOP 479)